(ribonucleotide)n-2',3'-cyclic phosphate 3'-nucleotidohydrolase
KEGG reaction R11786

[Equation]
RNA terminal-2',3'-cyclic-phosphate + H2O <=> RNA 2'-terminal-phosphate

[Compounds]
  H2O (C00001, H2O)
  RNA terminal-2',3'-cyclic-phosphate (C04312, C10H16O12P2R2(C5H8O6PR)n)
  RNA 2'-terminal-phosphate (C21652, C10H18O13P2R2(C5H8O6PR)n)

[Substrate-product pairs]
  RNA terminal-2',3'-cyclic-phosphate / RNA 2'-terminal-phosphate (RC00296)

[Enzymes]
  RNA 2',3'-cyclic 3'-phosphodiesterase (EC 3.1.4.58)

[Orthologs]
  RNA 2',3'-cyclic 3'-phosphodiesterase (thpR, K01975): E. coli thpR

[Cross-references]
  RHEA: 11831
